Pathway figure: Hypoxic microenvironment in cancer: molecular mechanisms and therapeutic interventions
Paper: Hypoxic microenvironment in cancer: molecular mechanisms and therapeutic interventions. Zhou Chen, et al. Signal Transduct Target Ther. 2023;8:70. PMC9935926, F3
Automatic matches of the figure's words to Homo sapiens gene names (unchecked): CTNNB1, STAT3, MTOR, PTEN, SSB
Automatic matches of the figure's words to Mus musculus gene names (unchecked): Ctnnb1, Stat3, Mtor, Pten, Hif1a, Ssb

Caption: Biological changes in cancer cells adapt to hypoxia. Hypoxia promotes carcinogenesis by inducing DNA strand breaks, including DNA DSB and SSB, and by weakening DNA repair pathways, such as HR and MMR. HIF-1α is upgraded by PI3K-mTOR, JAK-STAT3, NF-κB, MAPK, Wnt/β-catenin, and Notch pathway. Deletion of tumor suppressor genes, such as p53, PTEN, and ROS production, also contributes to the upregulation of HIF-1α. The loss of pVHL function under hypoxic conditions indirectly leads to HIF-1α accumulation. HIF-1α dimerizes with HIF-1β and enters the nucleus to bind to HRE, which regulates various downstream target genes (Table ) to promote cancer cell proliferation, migration, invasion, EMT and angiogenesis
